Malonyl-CoA biosynthesis in Frankia alni (strain DSM 45986 / CECT 9034 / ACN14a)

Class: Lipid metabolism

Sub-pathway: malonyl-CoA from acetyl-CoA
Step 1 of 1: Acetyl-coenzyme A carboxylase carboxyl transferase subunits beta/alpha, gene accD (FRAAL3196), UniProt Q0RKW5, EC 2.1.3.15
  N(6)-carboxybiotinyl-L-lysyl-[protein] + acetyl-CoA = N(6)-biotinyl-L-lysyl-[protein] + malonyl-CoA [RHEA:54728]
  Cofactors: Zn(2+)
  Location: Cytoplasm
  Function: Component of the acetyl coenzyme A carboxylase (ACC) complex. Biotin carboxylase (BC) catalyzes the carboxylation of biotin on its carrier protein (BCCP) and then the CO(2) group is transferred by the transcarboxylase to acetyl-CoA to form malonyl-CoA (By similarity).
